A biochemical reaction

Equation
N-Acetylarylalkylamine + H2O <=> Arylalkylamine + Acetate

Compounds
- H2O (C00001, H2O)
- Acetate (C00033, C2H4O2)
- Arylalkylamine (C01890, NH2R)
- N-Acetylarylalkylamine (C02998, C2H4NOR)

Substrate-product pairs
- Acetate / N-Acetylarylalkylamine (RC00300)
- Arylalkylamine / N-Acetylarylalkylamine (RC00992)

Name of this reaction: N- acetylarylalkylamine amidohydrolase
KEGG reaction R04727

Enzymes
- arylalkyl acylamidase (EC 3.5.1.76)

Cross-references
- RHEA: 10355
